alpha-glucoside transport system permease protein
KEGG ortholog K10233
Symbol: aglF, ggtC

[Pathways]
* ABC transporters (map02010)

[Functional classification]
* KEGG Orthology (KO) > Brite Hierarchies > Protein families: signaling and cellular processes > Transporters
* Transporters > ABC transporters, prokaryotic type > Saccharide, polyol, and lipid transporters > Alpha-glucoside transporter

[Genes in model organisms]
* Synechocystis sp. PCC 6803: slr0530

[Cross-references]
* COG: COG1175
* TC: 3.A.1.1.8 3.A.1.1.32

[References]
* Schneider E. ABC transporters catalyzing carbohydrate uptake. Res Microbiol 152:303-10 (2001) doi:10.1016/S0923-2508(01)01201-3
* Willis LB and Walker GC. A novel Sinorhizobium meliloti operon encodes an alpha-glucosidase and a periplasmic-binding-protein-dependent transport system for alpha-glucosides. J Bacteriol 181:4176-84 (1999) doi:10.1128/JB.181.14.4176-4184.1999
* Mikkat S and Hagemann M. Molecular analysis of the ggtBCD gene cluster of Synechocystis sp. strain PCC6803 encoding subunits of an ABC transporter for osmoprotective compounds. Arch Microbiol 174:273-82 (2000) doi:10.1007/s002030000201
